Mertensene
KEGG compound C17106

Properties:
  Formula: C10H14BrCl3
  Exact mass: 317.9344
  Mol weight: 320.48

Cross-references:
  CAS: 66389-40-0
  PubChem: 96023579
  ChEBI: 80932
  KNApSAcK: C00010453
  NIKKAJI: J413.649G
